Enzyme: 1.14.13.44 2-hydroxybiphenyl 3-monooxygenase
EC 1.13.11.96

Reactions in KEGG:
* Questin hydroquinone + Oxygen <=> Demethylsulochrin (R13604)

Orthologs:
* questin hydroquinone dioxygenase (gedK, K28760)
